conserved hypothetical protein (PA0665); also called yadR

Organism: Pseudomonas aeruginosa PAO1
Location: Cytoplasmic
General function: iron-sulfur cluster assembly
Specific function: structural molecule activity, iron-sulfur cluster binding